Relations of Homo sapiens Prothrombin in Recon X, through Pathway Commons
These relations were computed from reaction records, so a cited paper may support only one of the underlying steps.

Prothrombin is produced from L-alanine [PMID 911815, 10049700, 10574970, 11389679, 11557028, 11564694 and 4 more]; L-argininium(1+) [PMID 911815, 10049700, 10574970, 11389679, 11557028, 11564694 and 4 more]; L-asparagine [PMID 911815, 10049700, 10574970, 11389679, 11557028, 11564694 and 4 more]; L-aspartate(1-) [PMID 911815, 10049700, 10574970, 11389679, 11557028, 11564694 and 4 more]; L-cysteine [PMID 911815, 10049700, 10574970, 11389679, 11557028, 11564694 and 4 more]; L-glutamate(1-) [PMID 911815, 10049700, 10574970, 11389679, 11557028, 11564694 and 4 more]; L-glutamine [PMID 911815, 10049700, 10574970, 11389679, 11557028, 11564694 and 4 more]; L-histidine [PMID 911815, 10049700, 10574970, 11389679, 11557028, 11564694 and 4 more]; L-isoleucine [PMID 911815, 10049700, 10574970, 11389679, 11557028, 11564694 and 4 more]; L-leucine [PMID 911815, 10049700, 10574970, 11389679, 11557028, 11564694 and 4 more]; L-lysinium(1+) [PMID 911815, 10049700, 10574970, 11389679, 11557028, 11564694 and 4 more]; L-methionine [PMID 911815, 10049700, 10574970, 11389679, 11557028, 11564694 and 4 more]; L-phenylalanine [PMID 911815, 10049700, 10574970, 11389679, 11557028, 11564694 and 4 more]; L-proline [PMID 911815, 10049700, 10574970, 11389679, 11557028, 11564694 and 4 more]; L-serine [PMID 911815, 10049700, 10574970, 11389679, 11557028, 11564694 and 4 more]; L-threonine [PMID 911815, 10049700, 10574970, 11389679, 11557028, 11564694 and 4 more]; L-tryptophan [PMID 911815, 10049700, 10574970, 11389679, 11557028, 11564694 and 4 more]; L-tyrosine [PMID 911815, 10049700, 10574970, 11389679, 11557028, 11564694 and 4 more]; L-valine [PMID 911815, 10049700, 10574970, 11389679, 11557028, 11564694 and 4 more]; glycine [PMID 911815, 10049700, 10574970, 11389679, 11557028, 11564694 and 4 more].
Prothrombin is used to produce L-alanine [PMID 17466261]; L-argininium(1+) [PMID 17466261]; L-asparagine [PMID 17466261]; L-aspartate(1-) [PMID 17466261]; L-cysteine [PMID 17466261]; L-glutamate(1-) [PMID 17466261]; L-glutamine [PMID 17466261]; L-histidine [PMID 17466261]; L-isoleucine [PMID 17466261]; L-leucine [PMID 17466261]; L-lysinium(1+) [PMID 17466261]; L-methionine [PMID 17466261]; L-phenylalanine [PMID 17466261]; L-proline [PMID 17466261]; L-serine [PMID 17466261]; L-threonine [PMID 17466261]; L-tryptophan [PMID 17466261]; L-tyrosine [PMID 17466261]; L-valine [PMID 17466261]; glycine [PMID 17466261].